Reaction: Coenzyme A + 3-Hydroxypropanoate <-> H2O + 3-Hydroxypropanoyl-CoA (SABIO-RK)

Rattus norvegicus: 3-hydroxyisobutyryl-CoA hydrolase (EC 3.1.2.4).
  - H2O + 3-Hydroxypropanoyl-CoA => Coenzyme A + 3-Hydroxypropanoate; rate law Michaelis-Menten; pH 8, 30 °C; Km(3-Hydroxypropanoyl-CoA) 2.5e-05 ± 1e-06 M, Vmax 0.004167 ± 6.667e-05 mol s^-1 g^-1, kcat 150 s^-1, concentration(unknown compound) 1.1e-05 mg/ml